# rno-miR-145-5p

Organism: Rattus norvegicus
Source: miRTarBase
Content: experimentally tested microRNA to target interactions; genes are those of the organism named

Repressed targets with strong evidence (7):
- Camk2g (calcium/calmodulin-dependent protein kinase II gamma): Luciferase reporter assay, Western blot (site UGUUUACACUCCAGCUACUGGACG); PMID 23702479
- Bnip3 (BCL2 interacting protein 3): Luciferase reporter assay, Western blot (site AAAGACUGGAAAUG, GAAUACUGGAUUUG); PMID 23028672
- Klf5 (KLF transcription factor 5): Luciferase reporter assay, qRT-PCR, Western blot, Reporter assay;Western blot;qRT-PCR;Other (site UAAAAAAAAAAAUCAAAAGAACUGGAAAUGUAUA); PMID 19542014
- Myrf (myelin regulatory factor): Luciferase reporter assay, qRT-PCR, Immunocytochemistry (ICC); PMID 32602617
- Tsc2 (TSC complex subunit 2): Microarray, qRT-PCR, Western blot; PMID 23812090
- Mtch2 (mitochondrial carrier 2): Luciferase reporter assay, Western blot; PMID 23624080
- Sod2 (superoxide dismutase 2): qRT-PCR, Western blot, Microarray (site TTGTGTATCTCAGGAGAACTGGAC); PMID 19142192
